Pathway: L-lysine biosynthesis via AAA pathway
Organism: Pyrobaculum aerophilum (strain ATCC 51768 / DSM 7523 / JCM 9630 / CIP 104966 / NBRC 100827 / IM2)

Class: Amino-acid biosynthesis

Sub-pathway: L-lysine from L-alpha-aminoadipate (Thermus route)
Step 2 of 5: Putative [LysW]-aminoadipate/[LysW]-glutamate kinase, gene lysZ (PAE2882), UniProt Q8ZU99, EC 2.7.2.17, 2.7.2.19
  [amino-group carrier protein]-C-terminal-N-(1,4-dicarboxybutan-1-yl)-L-glutamine + ATP = [amino-group carrier protein]-C-terminal-N-(1-carboxy-5-phosphooxy-5-oxopentan-1-yl)-L-glutamine + ADP [RHEA:41944]
  [amino-group carrier protein]-C-terminal-gamma-(L-glutamyl)-L-glutamate + ATP = [amino-group carrier protein]-C-terminal-gamma-(5-phospho-L-glutamyl)-L-glutamate + ADP [RHEA:52632]
  Location: Cytoplasm
  Function: Involved in both the arginine and lysine biosynthetic pathways. Phosphorylates the LysW-bound precursors glutamate (for arginine biosynthesis), respectively alpha-aminoadipate (for lysine biosynthesis).
  Evidence for the pathway: by sequence model
Step 3 of 5: Putative [LysW]-L-2-aminoadipate/[LysW]-L-glutamate phosphate reductase, gene lysY (PAE2881), UniProt Q8ZUA0, EC 1.2.1.103, 1.2.1.106
  [amino-group carrier protein]-C-terminal-N-(1-carboxy-5-oxopentan-1-yl)-L-glutamine + phosphate + NADP(+) = [amino-group carrier protein]-C-terminal-N-(1-carboxy-5-phosphooxy-5-oxopentan-1-yl)-L-glutamine + NADPH + H(+) [RHEA:41948]
  [amino-group carrier protein]-C-terminal-gamma-(L-glutamyl-5-semialdehyde)-L-glutamate + phosphate + NADP(+) = [amino-group carrier protein]-C-terminal-gamma-(5-phospho-L-glutamyl)-L-glutamate + NADPH + H(+) [RHEA:52668]
  Location: Cytoplasm
  Function: Involved in both the arginine and lysine biosynthetic pathways.
  Evidence for the pathway: by sequence model
Step 4 of 5: Putative [LysW]-aminoadipate semialdehyde/glutamate semialdehyde transaminase, gene lysJ (PAE2515), UniProt Q8ZV07, EC 2.6.1.118, 2.6.1.124
  [amino-group carrier protein]-C-terminal-gamma-(L-lysyl)-L-glutamate + 2-oxoglutarate = [amino-group carrier protein]-C-terminal-N-(1-carboxy-5-oxopentan-1-yl)-L-glutamine + L-glutamate [RHEA:41952]
  [amino-group carrier protein]-C-terminal-gamma-(L-ornithyl)-L-glutamate + 2-oxoglutarate = [amino-group carrier protein]-C-terminal-gamma-(L-glutamyl-5-semialdehyde)-L-glutamate + L-glutamate [RHEA:52672]
  Cofactors: pyridoxal 5'-phosphate
  Location: Cytoplasm
  Evidence for the pathway: by sequence model
Step 5 of 5: Putative [LysW]-lysine/[LysW]-ornithine hydrolase, gene lysK (PAE2798), UniProt Q8ZUG2, EC 3.5.1.130, 3.5.1.132
  [amino-group carrier protein]-C-terminal-gamma-(L-lysyl)-L-glutamate + H2O = [amino-group carrier protein]-C-terminal-L-glutamate + L-lysine [RHEA:48684]
  [amino-group carrier protein]-C-terminal-gamma-(L-ornithyl)-L-glutamate + H2O = [amino-group carrier protein]-C-terminal-L-glutamate + L-ornithine [RHEA:52676]
  Cofactors: Zn(2+), Co(2+)
  Location: Cytoplasm
  Evidence for the pathway: by sequence model
